Pathway: glycogen biosynthesis
Organism: Rhodopseudomonas palustris (strain HaA2)

Class: Glycan biosynthesis

Member: Glycogen synthase, gene glgA (RPB_0441), UniProt Q2J308, EC 2.4.1.21
  [(1->4)-alpha-D-glucosyl](n) + ADP-alpha-D-glucose = [(1->4)-alpha-D-glucosyl](n+1) + ADP + H(+) [RHEA:18189]
  Evidence for the pathway: by sequence model
Member: 1,4-alpha-glucan branching enzyme GlgB, gene glgB (RPB_1882), UniProt Q2IYX0, EC 2.4.1.18
  Transfers a segment of a (1->4)-alpha-D-glucan chain to a primary hydroxy group in a similar glucan chain.
  Evidence for the pathway: by sequence model
Member: Glucose-1-phosphate adenylyltransferase, gene glgC (RPB_0442), UniProt Q2J307, EC 2.7.7.27
  alpha-D-glucose 1-phosphate + ATP + H(+) = ADP-alpha-D-glucose + diphosphate [RHEA:12120]
  Evidence for the pathway: by sequence model
